MC-LR, MC-LHty, MC-HphHty, MC-LHph and 1 more biosynthetic gene cluster from Phormidium sp. LP904c (MIBiG BGC0002297)

Organism: Phormidium sp. LP904c (NCBI taxon 2579162)
Biosynthetic class: NRPS, Type I; PKS
Locus: MK870090.1, positions 1-54162
Annotation: completeness unknown, quality questionable.

Compounds
- MC-LR: C49H74N10O12, 994.5488 Da; SMILES N=C(N)NCCC[C@@](NC([C@](C)([H])[C@@](C(O)=O)([H])NC([C@@](CC(C)C)([H])NC([C@](C)([H])NC(C(N(C)C(CC1)=O)=C)=O)=O)=O)=O)([H])C(N[C@](/C=C/C(C)=C/[C@@](C)([H])[C@](OC)([H])CC2=CC=CC=C2)([H])[C@@](C)([H])C(N[C@@]1([H])C(O)=O)=O)=O; bioactivity: Cytotoxicity; structure evidence: Mass spectrometry [doi:10.3390/md17050271]; database ids npatlas:NPA028730
- MC-LHty: C53H73N7O13, 1015.5266 Da; SMILES C=C1C(=O)N[C@H](C)C(=O)N[C@@H](CC(C)C)C(=O)N[C@@H](C(=O)O)[C@H](C)C(=O)N[C@@H](CCC2=CC=C(O)C=C2)C(=O)N[C@@H](/C=C/C(C)=C/[C@H](C)[C@H](CC2=CC=CC=C2)OC)[C@H](C)C(=O)N[C@@H](C(=O)O)CCC(=O)N1C; structure evidence: Mass spectrometry [doi:10.3390/md17050271]; database ids npatlas:NPA028748
- MC-HphHty: C57H73N7O13, 1064.2470 Da; SMILES C=C1C(=O)N[C@H](C)C(=O)N[C@@H](CCC2=CC=CC=C2)C(=O)N[C@@H](C(=O)O)[C@H](C)C(=O)N[C@@H](CCC2=CC=C(O)C=C2)C(=O)N[C@@H](/C=C/C(C)=C/[C@H](C)[C@H](CC2=CC=CC=C2)OC)[C@H](C)C(=O)N[C@@H](C(=O)O)CCC(=O)N1C; structure evidence: Mass spectrometry [doi:10.3390/md17050271]
- MC-LHph: C53H73N7O12, 999.5317 Da; SMILES C=C1C(=O)N[C@H](C)C(=O)N[C@@H](CC(C)C)C(=O)N[C@@H](C(=O)O)[C@H](C)C(=O)N[C@@H](CCC2=CC=CC=C2)C(=O)N[C@@H](/C=C/C(C)=C/[C@H](C)[C@H](CC2=CC=CC=C2)OC)[C@H](C)C(=O)N[C@@H](C(=O)O)CCC(=O)N1C; structure evidence: Mass spectrometry [doi:10.3390/md17050271]
- MC-HphHph: C57H73N7O12, 1047.5317 Da; SMILES C=C1C(=O)N[C@H](C)C(=O)N[C@@H](CCC2=CC=CC=C2)C(=O)N[C@@H](C(=O)O)[C@H](C)C(=O)N[C@@H](CCC2=CC=CC=C2)C(=O)N[C@@H](/C=C/C(C)=C/[C@H](C)[C@H](CC2=CC=CC=C2)OC)[C@H](C)C(=O)N[C@@H](C(=O)O)CCC(=O)N1C; structure evidence: Mass spectrometry [doi:10.3390/md17050271]

Assembly line
Modules named Unk have no recorded position, so they may be out of order or listed twice.
Module Unk01 on mcyG (NRPS type1): adenylation selecting cinnamic acid, hydrocinnamic acid, D-phenylalanine [Structure-based inference; Homology]. inactive
Module Unk02 on mcyE (NRPS type1): adenylation selecting D-glutamic acid branched [Structure-based inference [PMID 31067786]]. inactive
Module Unk03 on mcyA (NRPS type1): adenylation selecting serine [Structure-based inference [PMID 31067786]]. inactive
Module Unk04 on mcyA (NRPS type1): adenylation selecting alanine [Structure-based inference [PMID 31067786]]. inactive
Module Unk05 on mcyB (NRPS type1): adenylation selecting leucine, homophenylalanine, phenylalanine [Structure-based inference [PMID 31067786]]. inactive
Module Unk06 on mcyB (NRPS type1): adenylation selecting 3S-methyl-D-aspartic acid branched, D-aspartic acid branched [Structure-based inference [PMID 31067786]]. inactive
Module Unk07 on mcyC (NRPS type1): adenylation selecting arginine, homotyrosine [Structure-based inference [PMID 31067786]]. inactive

Genes, in cluster order
- mcyI (QCQ67872.1): phosphoglycerate dehydrogenase. predicted role: biosynthetic, additional; domain order oMT
- mcyJ (QCQ67873.1): O-methyltransferase. predicted role: biosynthetic, additional; domains 2-Hacid_dh_C
- mcyD (QCQ67874.1): type I polyketide synthase. predicted role: biosynthetic; domain order PKS_KS(Hybrid-KS) - PKS_DH2 - cMT - PKS_KR - PKS_PP - PKS_KS(Hybrid-KS) - PKS_AT - PKS_DH2 - PKS_KR - ACP
- mcyE (QCQ67875.1): hybrid peptide synthetase/polyketide synthase. predicted role: biosynthetic; domain order PKS_KS(Hybrid-KS) - PKS_AT - PP-binding - cMT - Aminotran_3 - Condensation_LCL - AMP-binding - PCP - Condensation_LCL
- mcyF (QCQ67876.1): amino acid racemase
- mcyG (QCQ67877.1): hybrid peptide synthetase/polyketide synthase. predicted role: biosynthetic; domain order AMP-binding - PCP - PKS_KS(Hybrid-KS) - PKS_AT - cMT - PKS_KR - PKS_PP
- mcyH (QCQ67878.1): ABC transporter. predicted role: transport
- mcyA (QCQ67879.1): non-ribosomal peptide synthetase. predicted role: biosynthetic; domain order AMP-binding - nMT - PCP - Condensation_DCL - AMP-binding - PCP - Epimerization - TIGR01720 - NRPS-COM_Cterm
- mcyB (QCQ67880.1): non-ribosomal peptide synthetase. predicted role: biosynthetic; domain order NRPS-COM_Nterm - Condensation_DCL - AMP-binding - PCP - Condensation_LCL - AMP-binding - PCP
- mcyC (QCQ67881.1): non-ribosomal peptide synthetase. predicted role: biosynthetic; domain order Condensation_LCL - AMP-binding - PCP - Thioesterase

References: PMID 31067786, doi:10.3390/md17050271, doi:10.1186/s40409-015-0009-8